Relations of Homo sapiens PLN in PhosphoSitePlus, through Pathway Commons

PLN has its phosphorylation controlled by CAMK2A [PMID 11854448, 15528241, 15728587, 16674116, 16690701, 17627985 and 13 more]; PRKACA [PMID 10913253, 11854448, 12134142, 12832055, 15528241, 15598648 and 23 more].